Relations of Homo sapiens ZFHX4-AS1 in Comparative Toxicogenomics Database, through Pathway Commons
Gene-to-gene relations here were derived automatically, often by joining two papers through a shared chemical. They need not mean that one gene acts on the other.

ZFHX4-AS1 has its expression controlled by NOG [PMID 27188386].
ZFHX4-AS1 is affected by acrylamide [PMID 32763439]; aflatoxin B1 [PMID 27153756]; belinostat [PMID 26272509]; dorsomorphin [PMID 27188386]; methylmercury chloride [PMID 28001369]; panobinostat [PMID 26272509]; phenylmercury acetate [PMID 27188386]; rotenone [PMID 29955902]; valproic acid [PMID 24935251, 26272509, 27188386, 28001369].